Left side:
- (4Z,7Z,10Z,13Z,16Z,19Z)-docosahexaenoate: CHEBI:77016; formula C22H31O2, charge -1; SMILES CC/C=C\C/C=C\C/C=C\C/C=C\C/C=C\C/C=C\CCC(=O)[O-]
- reduced [NADPH--hemoprotein reductase]: GENERIC:11964; reactive part FMNH2 (CHEBI:57618)
- O2 [dioxygen]: CHEBI:15379; formula O2, charge 0; SMILES O=O
Right side:
- 10,11-epoxy-(4Z,7Z,13Z,16Z,19Z)-docosapentaenoate [(4Z,7Z,13Z,16Z,19Z)-10,11-epoxydocosapentaenoate]: CHEBI:133934; formula C22H31O3, charge -1; SMILES CC/C=C\C/C=C\C/C=C\CC1OC1C/C=C\C/C=C\CCC(=O)[O-]
- oxidized [NADPH--hemoprotein reductase]: GENERIC:11965; reactive part FMN (CHEBI:58210)
- H2O [water]: CHEBI:15377; formula H2O, charge 0; SMILES O
- H(+) [hydron]: CHEBI:15378; formula H, charge 1; SMILES [H+]
Reaction SMILES (left to right): CC/C=C\C/C=C\C/C=C\C/C=C\C/C=C\C/C=C\CCC(=O)[O-].CC1=C(C)C=C2C(=C1)NC1=C(NC(=O)NC1=O)N2C[C@H](O)[C@H](O)[C@H](O)COP(=O)([O-])[O-].O=O>>CC/C=C\C/C=C\C/C=C\CC1OC1C/C=C\C/C=C\CCC(=O)[O-].CC1=C(C)C=C2C(=C1)/N=C1/C(=O)[N-]C(=O)N=C1N2C[C@H](O)[C@H](O)[C@H](O)COP(=O)([O-])[O-].[H]O[H].[H+]
Status: approved, chemically balanced.

Enzymes curated in Swiss-Prot (2 proteins, 1 organisms):
- Homo sapiens (Human): CYP4F8, Cytochrome P450 4F8 (P98187; physiological direction left-to-right; experimental; PMID:16112640); CYP4F12, Cytochrome P450 4F12 (Q9HCS2; physiological direction left-to-right; experimental; PMID:16112640)

Literature: PMID:16112640

These participants make up RHEA:51092: (4Z,7Z,10Z,13Z,16Z,19Z)-docosahexaenoate + reduced [NADPH--hemoprotein reductase] + O2 = 10,11-epoxy-(4Z,7Z,13Z,16Z,19Z)-docosapentaenoate + oxidized [NADPH--hemoprotein reductase] + H2O + H(+)
